Curated chemical-gene interactions, Comparative Toxicogenomics Database
Organism: Homo sapiens

Interactions in context:
- the compound affects the reaction [Lipopolysaccharides results in increased expression of TNF] (PMID 9298541)

Effects on cell and tissue processes:
- the compound results in decreased cell chemotaxis, in Neutrophils (PMID 8680723)

Compound: AH 13205 (MeSH C081039)
